B Cell Activation

Organism: Homo sapiens
Source: Reactome R-HSA-983705

Parent pathway: Adaptive Immune System
Child pathways:
- CD22 mediated BCR regulation
- Downstream signaling events of B Cell Receptor (BCR)
- Antigen activates B Cell Receptor (BCR) leading to generation of second messengers

Mature B cells express IgM and IgD immunoglobulins which are complexed at the plasma membrane with Ig-alpha (CD79A, MB-1) and Ig-beta (CD79B, B29) to form the B cell receptor (BCR) (Fu et al. 1974, Fu et al. 1975, Kunkel et al. 1975, Van Noesel et al. 1992, Sanchez et al. 1993, reviewed in Brezski and Monroe 2008). Binding of antigen to the immunoglobulin activates phosphorylation of immunoreceptor tyrosine-based activation motifs (ITAMs) in the cytoplasmic tails of Ig-alpha and Ig-beta by Src family tyrosine kinases, including LYN, FYN, and BLK (Nel et al. 1984, Yamanashi et al. 1991, Flaswinkel and Reth 1994, Saouaf et al. 1994, Hata et al. 1994, Saouaf et al. 1995, reviewed in Gauld and Cambier 2004, reviewed in Harwood and Batista 2010).
The protein kinase SYK binds the phosphorylated immunoreceptor tyrosine-activated motifs (ITAMs) on the cytoplasmic tails of Ig-alpha (CD79A, MB-1) and Ig-beta (CD79B, B29) (Wienands et al. 1995, Rowley et al. 1995, Tsang et al. 2008). The binding causes the activation and autophosphorylation of SYK (Law et al. 1994, Baldock et al. 2000, Irish et al. 2006, Tsang et al. 2008, reviewed in Bradshaw 2010).
Activated SYK and other kinases phosphorylate BLNK (SLP-65), BCAP, and CD19 which serve as scaffolds for the assembly of large complexes, the signalosomes, by recruiting phosphoinositol 3-kinase (PI3K), phospholipase C gamma (predominantly PLC-gamma2 in B cells, Coggeshall et al. 1992), NCK, BAM32, BTK, VAV1, and SHC. The effectors are phosphorylated by SYK and other kinases.
PLC-gamma associated with BLNK hydrolyzes phosphatidylinositol-4,5-bisphosphate to yield inositol-1,4,5-trisphosphate (IP3) and diacylglycerol (Carter et al. 1991, Kim et al. 2004). IP3 binds receptors on the endoplasmic reticulum and causes release of calcium ions from the ER into the cytosol. The depletion of calcium from the ER in turn activates STIM1 to interact with ORAI and TRPC1 channels in the plasma membrane, resulting in an influx of extracellular calcium ions (Muik et al. 2008, Luik et al. 2008, Park et al. 2009, Mori et al. 2002). PI3K associated with BCAP and CD19 phosphorylates phosphatidylinositol 4,5-bisphosphate to yield phosphatidyinositol 3,4,5-trisphosphate.
Second messengers (calcium, diacylglycerol, inositol 1,4,5-trisphosphate, and phosphatidylinositol 3,4,5-trisphosphate) trigger signaling pathways: NF-kappaB is activated via protein kinase C beta, RAS is activated via RasGRP proteins, NF-AT is activated via calcineurin, and AKT (PKB) is activated via PDK1 (reviewed in Shinohara and Kurosaki 2009, Stone 2006).
Evidence (PubMed): 15489917, 20192804, 10648173, 17052215, 18596693, 4589993, 19909372, 7927516, 1081164, 7592958, 1375264, 2011584, 1702903, 19249086, 7524079, 11901194, 18187424, 803528, 15509800, 8306975, 20206686, 19065780, 8580068, 7538118, 8163536, 6335036, 16849466, 7688784, 1376928, 18818202

Participating genes (sub-pathways included) (159): ADRM1, AHCYL1, BCL10, BLK, BLNK, BTK, BTRC, CALM1, CARD11, CD19, CD22, CD79A, CD79B, CHUK, CUL1, DAPP1, FBXW11, FKBP1A, FYN, GRB2, HRAS, IGHD, IGHM, IGHV, IGHV1-2, IGHV1-46, IGHV1-69, IGHV2-5, IGHV2-70, IGHV3-11, IGHV3-13, IGHV3-23, IGHV3-30, IGHV3-33, IGHV3-48, IGHV3-53, IGHV3-7, IGHV3-9, IGHV4-34, IGHV4-39, IGHV4-59, IGHV7-81, IGKC, IGKV1-12, IGKV1-16, IGKV1-17, IGKV1-5, IGKV1D-12, IGKV1D-16, IGKV1D-33, IGKV1D-39, IGKV2-29, IGKV2-30, IGKV2D-28, IGKV2D-30, IGKV2D-40, IGKV3-11, IGKV3-15, IGKV3-20, IGKV3D-20, IGKV4-1, IGKV5-2, IGLC1, IGLC2, IGLC3, IGLC6, IGLC7, IGLV, IGLV1-40, IGLV1-44, IGLV1-47, IGLV1-51, IGLV2-11, IGLV2-14, IGLV2-23, IGLV2-8, IGLV3-1, IGLV3-19, IGLV3-21, IGLV3-25, IGLV3-27, IGLV6-57, IGLV7-43, IKBKB, IKBKG, ITPR1, ITPR2, ITPR3, KRAS, LYN, MALT1, MAP3K7, NCK1, NFATC1, NFATC2, NFATC3, NFKB1, NFKBIA, NFKBIB, NFKBIE, NRAS, ORAI1, ORAI2, PIK3AP1, PIK3CD, PIK3R1, PLCG2, PPIA, PPP3CA, PPP3CB, PPP3R1, PRKCB, PSMA1, PSMA2, PSMA3, PSMA4, PSMA5, PSMA6, PSMA7, PSMB1, PSMB2, PSMB3, PSMB4, PSMB5, PSMB6, PSMB7, PSMC1, PSMC2, PSMC3, PSMC4, PSMC5, PSMC6, PSMD1, PSMD11, PSMD12, PSMD13, PSMD14, PSMD2, PSMD3, PSMD6, PSMD7, PSMD8, PTPN6, RASGRP1, RASGRP3, REL, RELA, RPS27A, SEM1, SH3KBP1, SKP1, SOS1, STIM1, SYK, TRPC1, UBA52, UBB, UBC, VAV1